# References for The Integral Membrane Phosphodiesterase, PAP2 or PgpB (PAP2) Family (TC 9.B.196)

Salvador, G.A., S.J. Pasquaré, M.G. Ilincheta de Boschero, and N.M. Giusto. (2002). Differential modulation of phospholipase D and phosphatidate phosphohydrolase during aging in rat cerebral cortex synaptosomes. Exp Gerontol 37: 543-552.